Reaction: sn-glycero-3-phospho-(1'-rac-glycerol) (MNXM1106891) + 2 H(+) (MNXM1) + dodecanoate (MNXM402) = 1-dodecanoyl-sn-glycero-3-phospho-(1'-sn-glycerol) (MNXM147673) + H2O (WATER)
Mass and charge balanced.
Compounds:
- sn-glycero-3-phospho-(1'-rac-glycerol) (MNXM1106891; chebi:84515), C6H14O8P, charge -1, SMILES O=P([O-])(OCC(O)CO)OC[C@H](O)CO
- H(+) (MNXM1; mnx:PROTON), H, charge 1, SMILES [H+]
- dodecanoate (MNXM402; chebi:18262), C12H23O2, charge -1, SMILES CCCCCCCCCCCC(=O)[O-]
- 1-dodecanoyl-sn-glycero-3-phospho-(1'-sn-glycerol) (MNXM147673; chebi:169515), C18H37O9P, charge 0, SMILES CCCCCCCCCCCC(=O)OC[C@@H](O)COP(=O)(O)OC[C@@H](O)CO
- H2O (WATER; mnx:WATER), H2O, charge 0, SMILES [H]O[H]

The same reaction in each source database:
- BiGG: Dodecanoate (n-C12:0) + Glycerophosphoglycerol + H+ = 1-Acyl-sn-glycero-3-phosphoglycerol (n-C12:0) + H2O H2O
- ModelSEED: H2O + 1-Acyl-sn-glycero-3-phosphoglycerol dodecanoyl = H+ + ddca + Glycerophosphoglycerol
- VMH: Water + 1-Acyl-sn-glycero-3-phosphoglycerol (n-C12:0) => h + laurate + Glycerophosphoglycerol

Names: Lysophospholipase L1 (2-acylglycerophosphoglycerol, n-C12:0) (periplasm); LPLIPAL1G120pp; Lysophospholipase L1 (2-acylglycerophosphoglycerol, n-C12:0); lysophospholipase
EC numbers: 3.1.1.5 (lysophospholipase)
Source identifiers: BiGG LPLIPAL1G120pp, ModelSEED rxn08810, VMH LPLIPAL1G120
MetaNetX MNXR101155
